UMP biosynthesis via de novo pathway in Herminiimonas arsenicoxydans

Class: Pyrimidine metabolism

Sub-pathway: (S)-dihydroorotate from bicarbonate
Step 2 of 3: Aspartate carbamoyltransferase catalytic subunit, gene pyrB (HEAR2737), UniProt A4G8L8, EC 2.1.3.2
  carbamoyl phosphate + L-aspartate = N-carbamoyl-L-aspartate + phosphate + H(+) [RHEA:20013]
  Evidence for the pathway: by sequence model

Sub-pathway: orotate from (S)-dihydroorotate (quinone route)
Step 1 of 1: Dihydroorotate dehydrogenase (quinone), gene pyrD (HEAR2444), UniProt A4G7T7, EC 1.3.5.2
  (S)-dihydroorotate + a quinone = orotate + a quinol [RHEA:30187]
  Cofactors: FMN
  Location: Cell membrane; Peripheral membrane protein
  Evidence for the pathway: by sequence model

Sub-pathway: UMP from orotate
Step 1 of 2: Orotate phosphoribosyltransferase, gene pyrE (HEAR0162), UniProt A4G1L0, EC 2.4.2.10
  orotidine 5'-phosphate + diphosphate = orotate + 5-phospho-alpha-D-ribose 1-diphosphate [RHEA:10380]
  Cofactors: Mg(2+)
  Evidence for the pathway: by sequence model
Step 2 of 2: Orotidine 5'-phosphate decarboxylase, gene pyrF (HEAR0639), UniProt A4G2V0, EC 4.1.1.23
  orotidine 5'-phosphate + H(+) = UMP + CO2 [RHEA:11596]
  Evidence for the pathway: by sequence model
